Organism: Homo sapiens
Source: CORUM
Cell line: in vitro
Purification: affinity chromatography technology; molecular sieving
Reference: PMID 15689149

Subunits (1):
- CDA (cytidine deaminase): Cytidine deaminase; 4 copies

Complex: CDA homotetramer
Cytidine deaminase (CDA, EC 3.5.4.5), an evolutionarily conserved enzyme of the pyrimidine salvage pathway, catalyzes the hydrolytic deamination of cytidine and deoxycytidine to form uridine and deoxyuridine, respectively. The structure of the CDA tetramer has also been solved by X-ray christallography (PMID: 15689149).
Synonyms: Cytidine deaminase complex
Functions: pyrimidine-containing compound salvage; cytidine deamination
Disease: CDA deaminates a number of antitumoral and antiviral cytosine nucleoside analogs, such as Ara-C and 5-Aza-CdR, causing their pharmacological inactivation.
Drugs: Inqovi consists of decitabine and cedazuridine. Using enzyme activity assays, it was shown that the inqovi component cedazuridine (PMID: 24520856) inhibits the activity of the cytidine deaminase complex (PMID: 32860582)
